Acetylcholine
Capra hircus, Comparative Toxicogenomics Database, MeSH D000109

Interactions in context:
- BCHE protein results in increased hydrolysis of Acetylcholine (PMID 4631366)
